MNXR133899: nitronate monooxygenase

Reaction: 2 butanal (MNXM1017) + 2 nitrite (MNXM107) + 2 H(+) (MNXM1) = 2 1-nitrobutane (MNXM32888) + O2 (MNXM735438)
Mass and charge balanced.
Compounds:
- butanal (MNXM1017; chebi:15743), C4H8O, charge 0, SMILES CCCC=O
- nitrite (MNXM107; chebi:16301), NO2, charge -1, SMILES O=N[O-]
- H(+) (MNXM1; mnx:PROTON), H, charge 1, SMILES [H+]
- 1-nitrobutane (MNXM32888; chebi:138425), C4H9NO2, charge 0, SMILES CCCC[N+](=O)[O-]
- O2 (MNXM735438; chebi:15379), O2, charge 0, SMILES O=O
EC numbers: 1.13.12.16 (nitronate monooxygenase)

The same reaction in each source database:
- SABIO-RK 9674: O2 + 2 1-Nitrobutane = 2 Butanal + 2 Nitrite
